Piperonyl Butoxide
Spodoptera litura, Comparative Toxicogenomics Database, MeSH D010882

Effects on cell and tissue processes:
- Piperonyl Butoxide results in increased response to insecticide, in Body Regions (PMID 26782704)
- [Piperonyl Butoxide results in increased response to insecticide] which results in increased susceptibility to Chlorpyrifos, in Body Regions (PMID 26782704)
- [Piperonyl Butoxide results in increased response to insecticide] which results in increased susceptibility to cypermethrin, in Body Regions (PMID 26782704)
- [Piperonyl Butoxide results in increased response to insecticide] which results in increased susceptibility to Methomyl, in Body Regions (PMID 26782704)
